Text mining of the figure suggests these Homo sapiens genes: PRKCD, PRKCI, PRKCH, CX3CR1, TNF, PRKD3, PRKCA, CX3CL1, PRKCB, PRKCE, PRKCG, PRKCQ, PRKCZ, IL1B

Caption: The speculative mechanism involved in the detrimental effect induced by the CX3CL1/CX3CR1-mediated microglial activation in the brain of ischemic mice. Ischemia (bilateral common carotid artery stenosis, BCAS) might stimulate neurons to express and release CX3CL1 and microglia to express CX3CR1 and hence increase the interactions of CX3CL1 with CX3CR1. This, in turn, activates microglia p38MAPK/PKC signaling pathway and then increase TNF-α and IL-1β production in microglial cells in ischemic mice. The increased harmful cytokines, in the end, led to a detrimental effect in the brain of ischemic mice, and also promote further increase in CX3CL1 expression and induce a progressive cell damage and death in the brain.
Paper: CX3CL1/CX3CR1-mediated microglia activation plays a detrimental role in ischemic mice brain via p38MAPK/PKC pathway. Yong Liu, et al. J Cereb Blood Flow Metab. 2015 Oct;35(10):1623-1631. PMC4640309, Figure 7
Pathway figure: Speculative mechanism involved in the detrimental effect induced by the CX3CL1/CX3CR1-mediated microglial activation in the brain of ischemic mice
